MNXR169235: reaction in the MetaNetX namespace

Reaction: N-acetylneuraminate + a ganglioside GQ1c (d18:1(4E)) = a ganglioside GP1c (d18:1(4E)) + H2O
Not balanced or not checked.
Compounds:
- N-acetylneuraminate (MNXM1106046; chebi:35418), C11H18NO9, charge -1, SMILES CC(=O)N[C@H]1[C@H]([C@H](O)[C@H](O)CO)OC(O)(C(=O)[O-])C[C@@H]1O
- a ganglioside GQ1c (d18:1(4E)) (MNXM9260; chebi:87791), C89H143N6O55*, charge -4, SMILES [*]C(=O)N[C@@H](CO[C@@H]1O[C@H](CO)[C@@H](O[C@@H]2O[C@H](CO)[C@H](O[C@@H]3O[C@H](CO)[C@H](O)[C@H](O[C@@H]4O[C@H](CO)[C@H](O)[C@H](O[C@]5(C(=O)[O-])C[C@H](O)[C@@H](NC(C)=O)[C@H]([C@H](O)[C@H](O)CO)O5)[C@H]4O)[C@H]3NC(C)=O)[C@H](O[C@]3(C(=O)[O-])C[C@H](O)[C@@H](NC(C)=O)[C@H]([C@H](O)[C@@H](CO)O[C@]4(C(=O)[O-])C[C@H](O)[C@@H](NC(C)=O)[C@H]([C@H](O)[C@@H](CO)O[C@]5(C(=O)[O-])C[C@H](O)[C@@H](NC(C)=O)[C@H]([C@H](O)[C@H](O)CO)O5)O4)O3)[C@H]2O)[C@H](O)[C@H]1O)[C@H](O)/C=C/CCCCCCCCCCCCC
- a ganglioside GP1c (d18:1(4E)) (MNXM54598; chebi:87792), C100H159N7O63*, charge -5, SMILES [*]C(=O)N[C@@H](CO[C@@H]1O[C@H](CO)[C@@H](O[C@@H]2O[C@H](CO)[C@H](O[C@@H]3O[C@H](CO)[C@H](O)[C@H](O[C@@H]4O[C@H](CO)[C@H](O)[C@H](O[C@]5(C(=O)[O-])C[C@H](O)[C@@H](NC(C)=O)[C@H]([C@H](O)[C@@H](CO)O[C@]6(C(=O)[O-])C[C@H](O)[C@@H](NC(C)=O)[C@H]([C@H](O)[C@H](O)CO)O6)O5)[C@H]4O)[C@H]3NC(C)=O)[C@H](O[C@]3(C(=O)[O-])C[C@H](O)[C@@H](NC(C)=O)[C@H]([C@H](O)[C@@H](CO)O[C@]4(C(=O)[O-])C[C@H](O)[C@@H](NC(C)=O)[C@H]([C@H](O)[C@@H](CO)O[C@]5(C(=O)[O-])C[C@H](O)[C@@H](NC(C)=O)[C@H]([C@H](O)[C@H](O)CO)O5)O4)O3)[C@H]2O)[C@H](O)[C@H]1O)[C@H](O)/C=C/CCCCCCCCCCCCC
- H2O (WATER; mnx:WATER), H2O, charge 0, SMILES [H]O[H]

The same reaction in each source database:
- Rhea 48528: a ganglioside GP1c (d18:1(4E)) + H2O = a ganglioside GQ1c (d18:1(4E)) + N-acetylneuraminate
